photorespiration I

Organisms with evidence: Glycine max, Arabidopsis thaliana
Source: PlantCyc 17.0

Identifier: PWY-181
Pathway class: Photorespiration
Linked pathways: glycolate -> glycolate and glyoxylate degradation II; hydrogen peroxide -> superoxide radicals degradation; 3-phospho-D-glycerate -> Calvin-Benson-Bassham cycle; D-ribulose-1,5-bisphosphate -> Calvin-Benson-Bassham cycle
References: PMID 16289757, 11154287, 11309139, 15980259, 15012254

Summary:
General Information: Rubisco (ribulose bisphosphate carboxylase/oxygenase) is a bifunctional enzyme that catalyzes both the carboxylation and oxygenation of D-ribulose-1,5-bisphosphate (RuBP). The carboxylation process is generally known as CO2 fixation (Calvin-Benson-Bassham cycle) whereas the oxygenation process is known as photorespiration (this pathway). Oxygenation of RuBP leads to the production of one molecule of 3-phospho-D-glycerate and one of 2-phosphoglycolate. The two substrates (O2 and CO2) are competitive with regard to rubisco, so that an increase in CO2 concentration inhibits oxygenation and vice versa. Another important factor influencing the rate of oxygenation is temperature. Photorespiration is enhanced by high temperature. The reasons for this are twofold: (i) as temperatures increase the solubility of CO2 diminishes more rapidly than that of O2 and (ii) the specificity factor (Ω) of Rubisco (which represents a measure of the relative specificity of CO2 with O2) decreases with increasing temperatures between 7°C and 35°C. Under conditions of low CO2 and high O2 concentrations, RuBP is oxidized to 3-phosphoglycerate and 2-phosphoglycolate. The latter cannot be used in the Calvin-Benson-Bassham cycle and, instead, is salvaged in the photorespiration pathway. This salvage pathway involves three types of organelles: chloroplasts, peroxisomes and mitochondria. The main features of this pathway include: (i) the conversion of two-carbon molecule, 2-phosphoglycolate, into glycine; (ii) the decarboxylation of two glycines, which generates serine, CO2 and NH3; and (iii) the conversion of the three-carbon serine into 3-phosphoglycerate, which re-enters the CO2 fixation Calvin-Benson-Bassham cycle. The first step of the pathway involves the dephosphorylation of 2-phosphoglycolate, which not only recycles Pi within the chloroplast but also prevents accumulation of 2-phosphoglycolate, a potent inhibitor of triose-P isomerase (EC 5.3.1.1). In its dephosphorylated form glycolate is exported to the cytoplasm where it is oxidized in the peroxisomes to glyoxylate. The hydrogen peroxide generated during this step is detoxified by catalases (see superoxide radicals degradation; [PMID 15012254]) in the peroxisome. Glyoxylate is then converted into glycine by two different enzymes: serine:glyoxylate aminotransferase (EC 2.6.1.45) and glutamate:glyoxylate aminotransferase (EC 2.6.1.4). The actual desired outcome is the conversion of glyoxylate into hydroxypyruvate, which is the other products of serine:glyoxylate aminotransferase (glyoxylate + L-serine ↔ hydroxypyruvate + glycine). Glycine is in fact converted into serine in the mitochondrion by glycine decarboxylase where it is extremely abundant. Glycine decarboxylase has four different subunit (P, H, T and L), which catalyze the transfer of a methylene group from glycine to tetrahydropteroyl mono-L-glutamate with the concomitant release of NH3 and CO2, and production of NADH. [Note: NH3, which is an extremely valuable resource, is efficiently refixed by glutamine synthetase (EC 6.3.1.2) in the chloroplast. Moreover, the release of CO2 during the formation of serine decreases the overall efficiency of photosynthesis.] The methylene group is then transferred to another glycine molecule to form serine by a serine hydroxylmetyltransferase (EC 2.1.2.1). Back in the peroxisome, serine is used to convert glyoxylate into hydroxypyruvate via serine:glyoxylate aminotransferase (EC 2.6.1.45) as mentioned above. The last of the peroxisome steps consists in the reduction of hydroxypyruvate into D-glycerate by an NADH-dependent hydroxypyruvate reductase. Glycerate is then redirected to the chloroplast where it is phosphorylated to 3-phospho-D-glycerate and reenters the Calvin cycle. The outcome of photorespiration is loss of CO2 and energy in photosynthetic cells. The biological function of photorespiration is not clear. One possibility is that photorespiration is necessary under conditions of high light intensity and low CO2 concentration (i.e. when stomata is closed under water stress) to dissipate excess ATP and reducing power from the photosynthesis light reactions, thus to prevent damage to the photosynthetic apparatus.

Reaction steps:
1. D-ribulose-1,5-bisphosphate + dioxygen => 2-phosphoglycolate + 3-phospho-D-glycerate + 2 H+ (EC 1.13.11; RXN-961)
   enzyme: ribulose bisphosphate oxygenase [Arabidopsis thaliana], encoded by ATCG00490 + AT1G67090, ATCG00490 + AT5G38430, ATCG00490 + AT5G38410, ATCG00490; located in chloroplast
2. H2O + 2-phosphoglycolate => glycolate + phosphate (EC 3.1.3.18; GPH-RXN)
   enzyme: phosphoglycolate phosphatase [Arabidopsis thaliana], gene not recorded; located in chloroplast. Note: A mutant of the phosphoglycolate phosphatase gene has been reported in Arabidopsis.
   enzyme: phosphoglycolate phosphatase [Arabidopsis thaliana], encoded by AT5G36700
3. glycolate + dioxygen => glyoxylate + hydrogen peroxide (EC 1.1.3.15; RXN-969)
   no enzyme is linked to this step in the database
4. L-glutamate + glyoxylate <=> 2-oxoglutarate + glycine (EC 2.6.1.4; GLYCINE-AMINOTRANSFERASE-RXN)
   enzyme: glycine transaminase [Arabidopsis thaliana], encoded by AOAT1 (AT1G23310); located in peroxisome; evidence: PMID 12631323, 12529529. Note: AOAT1 (GGAT1) is peroxisomal located. Knock-out plants have reduced activity of AOAT, GPAT (glutamate:pyruvate aminotransferase), AGAT (alanine:glyoxylate aminotransferase) and GGAT (glutamate:glyoxylate aminotransferase). The GGAT and AGAT activities were reduced most drastically. These indicate AOAT1 is primarily involved in photorespiration. Similary, AOAT2 (GGAT2), which is predicted to be located in the peroxisome, is likely involved in photorespiration. In vitro assay of the recombinant proteins indicated that GGAT1 and GGAT2 have four aminotransferase activities, namely GGAT, AGAT, GPAT and AOAT. The two recombinant proteins exhibited very similar Km values towards amino acid substrates glutamate and alanine, as well as the oxoacid substrates glyoxylate, pyruvate and 2-oxoglutarate.
   enzyme: glyoxylate aminotransferase [Arabidopsis thaliana], encoded by AGT1 (AT2G13360)
   enzyme: glycine transaminase [Arabidopsis thaliana], encoded by AOAT2 (AT1G70580); located in peroxisome; evidence: PMID 12529529. Note: In vitro assay of the recombinant proteins indicated that GGAT1 and GGAT2 have four aminotransferase activities, namely GGAT, AGAT, GPAT and AOAT. The two recombinant proteins exhibited very similar Km values towards amino acid substrates glutamate and alanine, as well as the oxoacid substrates glyoxylate, pyruvate and 2-oxoglutarate. AOAT2 (GGAT2), which is predicted to be located in the peroxisome, is likely involved in photorespiration.
5. glycine + a 5,10-methylenetetrahydrofolate + H2O <=> L-serine + a tetrahydrofolate (EC 2.1.2.1; GLYOHMETRANS-RXN)
   enzyme: serine hydroxymethyltransferase [Arabidopsis thaliana], gene not recorded; located in mitochondrion; evidence: PMID 2201683, 1536856, 11087421, 8480361, 15888445. Note: A mutant of the serine hydroxymethyltransferase has been reported in Arabidopsis and later mapped to AT4G37930, but several potential homologs of this enzyme are reported for Arabidopsis (see Gene-Reaction schematic below). Serine hydroxymethyltransferase (SHMT) catalyzes the reversible conversion of 5,10-methylene-tetrahydrofolate and glycine to form serine and tetrahydrofolate. It was demonstrated that this enzyme possesses a second catalytic activity converting 5,10-methenyl-tetrahydrofolate to 5-formyl-tetrahydrofolate in the presence of glycine as shown for isolated SHMT from rabbit liver and E. coli. The SHMT prefers polyglutamylated substrates (Km = 40 uM) to monoglutamylated substrates (140 uM). This enzyme is thought to be the main catalyst for 5-formyl-tetrahydrofolate (5-CHO-THF) formation in plants as well but a spontaneous hydrolysis of 5,10-methenyl-tetrahydrofolate to 5-CHO-THF may also occur. The role of 5-CHO-THF in the C1-metabolism still remains to be solved. 5-CHO-THF is the most stable natural folate and the only one that does not serve as a cofactor in one-carbon metabolism. Instead, 5-CHO-THF is a potent inhibitor of SHMT and most other folatedependent enzymes in vitro and thought to be regulated by 5-formyltetrahydrofolate cycloligase during photorespiration.
   enzyme: serine hydroxymethyltransferase [Arabidopsis thaliana], encoded by AT4G37930; evidence: PMID 16661733, 15659103, 2201683, 1536856, 8480361, 15888445. Note: A mutant of the serine hydroxymethyltransferase (originally called stm and later renamed shmt1 and shm1 [PMID 10806255]) has been reported in Arabidopsis [PMID 16661733] and later mapped to AT4G37930. Several potential homologs of this enzyme are reported for Arabidopsis (see Gene-Reaction schematic below). Serine hydroxymethyltransferase (SHMT) catalyzes the reversible conversion of 5,10-methylene-tetrahydrofolate and glycine to form serine and tetrahydrofolate. It was demonstrated that this enzyme possesses a second catalytic activity converting 5,10-methenyl-tetrahydrofolate to 5-formyl-tetrahydrofolate in the presence of glycine as shown for isolated SHMT from rabbit liver and E. coli. The SHMT prefers polyglutamylated substrates (Km = 40 uM) to monoglutamylated substrates (140 uM). This enzyme is thought to be the main catalyst for 5-formyl-tetrahydrofolate (5-CHO-THF) formation in plants as well but a spontaneous hydrolysis of 5,10-methenyl-tetrahydrofolate to 5-CHO-THF may also occur [PMID 11087421, 15888445]. The role of 5-CHO-THF in the C1-metabolism still remains to be solved. 5-CHO-THF is the most stable natural folate and the only one that does not serve as a cofactor in one-carbon metabolism. Instead, 5-CHO-THF is a potent inhibitor of SHMT and most other folatedependent enzymes in vitro and thought to be regulated by 5-formyltetrahydrofolate cycloligase during photorespiration.
6. glyoxylate + L-serine <=> 3-hydroxypyruvate + glycine (EC 2.6.1.45; SERINE--GLYOXYLATE-AMINOTRANSFERASE-RXN)
   no enzyme is linked to this step in the database
7. H+ + 3-hydroxypyruvate + NADH <=> D-glycerate + NAD+ (EC 1.1.1.29; GLYCERATE-DEHYDROGENASE-RXN)
   enzyme: hydroxypyruvate reductase [Arabidopsis thaliana], encoded by AT1G68010; located in peroxisome, chloroplast
8. D-glycerate + ATP => H+ + 3-phospho-D-glycerate + ADP (EC 2.7.1.31; GLY3KIN-RXN)
   enzyme: glycerate kinase [Arabidopsis thaliana], encoded by AT1G80380; evidence: PMID 15980259. Note: D-glycerate 3-kinase catalyzes the last reaction of the photorespiratory C2 cycle and is one of the core enzymes of plant carbon assimilation. This enzyme converts glycerate into 3-phosphoglycerate (3PGA). The Arabidopsis thaliana protein GLYK was purified from Arabidopsis leaves using a combination of hydrophobic interaction, ion exchange and affinity chromatography. The resulting purified enzyme was shown to have a specific activity of 54 μmol.min^-1.mg^-1 protein. Digestion of the purified enzyme was used to determine the sequence of protein fragments and allowed for the isolation of the Arabidopsis gene (GLYK) encoding the enzyme. The function of the protein encoded by the GLYK gene was confirmed by heterologously expressing it into and purifying from E. coli. The protein thereby obtained was shown to have a specific activity of 28 μmol.min^-1.mg^-1 protein.
   enzyme: D-glycerate 3-kinase [Arabidopsis thaliana], encoded by AT1G80380; evidence: PMID 15980259. Note: D-glycerate 3-kinase catalyzes the last reaction of the photorespiratory C2 cycle and is one of the core enzymes of plant carbon assimilation. This enzyme converts glycerate into 3-phosphoglycerate (3PGA). The Arabidopsis thaliana protein GLYK was purified from Arabidopsis leaves using a combination of hydrophobic interaction, ion exchange and affinity chromatography. The resulting purified enzyme was shown to have a specific activity of 54 μmol.min^-1.mg^-1 protein. Digestion of the purified enzyme was used to determine the sequence of protein fragments and allowed for the isolation of the Arabidopsis gene (GLYK) encoding the enzyme. The function of the protein encoded by the GLYK gene was confirmed by heterologously expressing it into and purifying from E. coli. The protein thereby obtained was shown to have a specific activity of 28 μmol.min^-1.mg^-1 protein.
9. glycine + a tetrahydrofolate + NAD+ <=> a 5,10-methylenetetrahydrofolate + ammonium + CO2 + NADH (EC 1.4.1.27; GCVMULTI-RXN)
   no enzyme is linked to this step in the database
   follows step 4

Genes (11): ATCG00490, AT1G67090, AT5G38430, AT5G38410, AT5G36700, AOAT1, AGT1, AOAT2, AT4G37930, AT1G68010, AT1G80380
